MetaCyc pathway: paxilline and diprenylpaxilline biosynthesis

4 reactions in ModelSEED biochemistry, ordered through shared intermediates.

1. rxn42065 | unnamed reaction | 4 O2 + 4 Reduced flavin + Paspaline <=> 5 H2O + Formate + 5 H+ + 4 Flavin + beta-PC-M6
2. rxn42602 | beta-PC-M6 10-oxidase | O2 + Reduced flavin + beta-PC-M6 <=> 2 H2O + H+ + Flavin + 13-Desoxypaxilline
3. rxn45398 | unnamed reaction | O2 + Reduced flavin + 13-Desoxypaxilline <=> H2O + H+ + Paxilline + Flavin
4. rxn40181 | unnamed reaction | 2 DMAPP + Paxilline => 2 PPi + 21,22-Diprenylpaxilline

Classes: Secondary Metabolite Biosynthesis